CCDC38 is required for sperm flagellum biogenesis and male fertility in mice
GO-CAM causal activity model. Organism: Mus musculus.

Annotated activities:
- Ccdc38 acts causally upstream of intraciliary anterograde transport [PMID 35587122]
- Ccdc38 has protein binding; input Ccdc42 [PMID 35587122]
- Ccdc42 has protein binding; input Ccdc38 [PMID 35587122]
- Ccdc38 has protein binding; input Ift88 [PMID 35587122]
- Ift88 has protein binding; input Ccdc38 [PMID 35587122]
- Ccdc38 has protein binding; input Cfap53 [PMID 35587122]
- Cfap53 has protein binding; input Ccdc38 [PMID 35587122]
- Ccdc38 has protein binding; input Odf2 [PMID 35587122]
- Odf2 has protein binding; input Ccdc38 [PMID 35587122]
Other statements:
- Ccdc38 (located in manchette (part of spermatid)) [PMID 35587122]
- Ccdc38 (located in perinuclear region of cytoplasm (part of spermatid)) [PMID 35587122]
- Ccdc38 (located in perinuclear region of cytoplasm (part of spermatocyte)) [PMID 35587122]
- Ccdc38 (located in sperm flagellum (part of sperm)) [PMID 35587122]
- Ccdc38 (located in sperm head (part of spermatid)) [PMID 35587122]
- Ift88 (located in manchette (part of spermatid)) [PMID 35587122]
- Ift88 (located in sperm flagellum (part of spermatid)) [PMID 35587122]